EC 1.13.11.3: protocatechuate 3,4-dioxygenase (BRENDA) (part 3 of 4)
Reaction: 3,4-dihydroxybenzoate + O2 = 3-carboxy-cis,cis-muconate

Protein in Stenotrophomonas maltophilia KB2: studied in [Guzik 2009, Guzik 2013]; I0DHJ0, I0DHJ1 (alpha- und beta-subunit) [Guzik 2014a]; I0DHJ0, I0DHJ1 (alpha and beta subunit) [Guzik 2014b]
Natural substrates and products in Stenotrophomonas maltophilia KB2: 3,4-dihydroxybenzoate + O2 -> 3-carboxy-cis,cis-muconate [Guzik 2013, Guzik 2014a]; strain KB2 degrades 13 mM 3,4-dihydroxybenzoate, 10 mM benzoic acid and 12 mM phenol within 24 h of incubation [Guzik 2013]; 3,4-dihydroxybenzoate + O2 -> 3-carboxy-cis,cis-muconate (100% activity) [Guzik 2014b]
Substrates and products in Stenotrophomonas maltophilia KB2: protocatechuate + O2 -> 3-carboxy-cis,cis-muconate [Guzik 2009]; 3,4-dihydroxybenzoate + O2 -> 3-carboxy-cis,cis-muconate (best substrate) [Guzik 2014a]; 3,4-dihydroxyhydrocinnamic acid + O2 -> ? (29.5% of the activity with protocatechuate for the free enzyme, 95.0% for the calcium alginate-immobilized enzyme, and 41.1% for the glyoxyl agarose-immobilized enzyme) [Guzik 2014a]; caffeic acid + O2 -> ? (34.2% of the activity with protocatechuate for the free enzyme, 150% for the calcium alginate-immobilized enzyme, and 97% for the glyoxyl agarose-immobilized enzyme) [Guzik 2014a]; protocatechuate 3,4-dioxygenase from KB2 strain shows activity against various dihydroxybenzoic acids, but highest activity with primary substrate protocatechuate. Activity of the enzyme immobilized on calcium alginate increases particularly towards 2,5-dihydroxybenzoate, caffeic acid, 2,3-dihydroxybenzoate, and 3,5-dihydroxybenzoate, overview [Guzik 2014a]; 3,4-dihydroxyhydrocinnamic acid + O2 -> ? (29.54% ctivity compared to 3,4-dihydroxybenzoate) [Guzik 2014b]; 4-hydroxybenzoic acid + O2 -> ? [Guzik 2014b]; caffeic acid + O2 -> ? (34.21% activity compared to 3,4-dihydroxybenzoate) [Guzik 2014b]; vanillic acid + O2 -> ? [Guzik 2014b]

Protein in Rhodococcus jostii: Q0SH27, Q0SH26 (beta- and alpha-subunit) [Sainsbury 2015]
Natural substrates and products in Rhodococcus jostii: 3,4-dihydroxybenzoate + O2 -> 3-carboxy-cis,cis-muconate [Sainsbury 2015]
Inhibitors (-) in Rhodococcus jostii: (2E)-3-(3,4-dimethoxyphenyl)-N-hydroxyprop-2-enamide (over 90% inhibition at 0.2 mM) [Sainsbury 2015]; (2E)-N-hydroxy-3-(4-methoxyphenyl)prop-2-enamide (over 90% inhibition at 0.2 mM) [Sainsbury 2015]; 2-(2H-1,3-benzodioxol-5-yl)-N-[(4-fluorophenyl)methyl]-N-hydroxyacetamide (60% inhibition at 0.2 mM) [Sainsbury 2015]; 3-(3,4-dimethoxyphenyl)-N-hydroxy-N-octylpropanamide (57% inhibition at 0.2 mM) [Sainsbury 2015]; 3-(3,4-dimethoxyphenyl)-N-hydroxypropanamide (60% inhibition at 0.2 mM) [Sainsbury 2015]; poor inhibition by N-hydroxy-3-(4-methoxyphenyl)propanamide at 0.2 mM [Sainsbury 2015]
IC50 in Rhodococcus jostii: 0.015 mM for (2E)-N-hydroxy-3-(4-methoxyphenyl)prop-2-enamide (pH 7.5, 37°C) [Sainsbury 2015]; 0.02 mM for (2E)-3-(3,4-dimethoxyphenyl)-N-hydroxyprop-2-enamide (pH 7.5, 37°C) [Sainsbury 2015]; 0.16 mM for 3-(3,4-dimethoxyphenyl)-N-hydroxypropanamide (pH 7.5, 37°C) [Sainsbury 2015]
pH optimum in Rhodococcus jostii: 7.5 (assay at) [Sainsbury 2015]
Temperature optimum in Rhodococcus jostii: 37 °C (assay at) [Sainsbury 2015]
Names used in Rhodococcus jostii: 3,4-PCD [Sainsbury 2015]; protocatechuate 3,4-dioxygenase [Sainsbury 2015]

Protein in Burkholderia cepacia: formerly classified as Pseudomonas cepacia [Ludwig 1984, Walsh 1983, Patil 2000]
Substrates and products in Burkholderia cepacia: 3,4-dihydroxybenzoate + O2 -> 3-carboxy-cis,cis-muconate [Ludwig 1984, Patil 2000]; 3,4-dihydroxybenzoate + O2 -> 3-carboxy-cis,cis-muconate (very low activity with 2-chloro-protocatechuate) [Walsh 1983]; 3,4-dihydroxybenzoate + O2 -> 3-carboxy-cis,cis-muconate (very low activity with 5-bromo-protocatechuate) [Walsh 1983]; 3,4-dihydroxybenzoate + O2 -> 3-carboxy-cis,cis-muconate (very low activity with 5-chloro-protocatechuate) [Walsh 1983]; 5-fluoro-protocatechuic acid + O2 -> 5-fluoro-3-carboxy-cis,cis-muconate (at 2.1% the rate of protocatechuic acid oxidation) [Walsh 1983]; 6-chloro-protocatechuate + O2 -> 6-chloro-3-carboxy-cis,cis-muconate (at 4.3% the rate of protocatechuic acid oxidation) [Walsh 1983]
Subunits in Burkholderia cepacia: octamer (alpha,beta, 4 * 26500 + 4 * 23000) [Ludwig 1984]
Molecular weight in Burkholderia cepacia: 23000 Da (alpha,beta, 4 * 26500 + 4 * 23000) [Ludwig 1984]; 26500 Da (alpha,beta, 4 * 26500 + 4 * 23000) [Ludwig 1984]; 198000 Da [Ludwig 1984]
Stability in Burkholderia cepacia: no loss of activity over a period of 78 d under aerobic conditions at 15°C at pH 7.0, pH 8.0 or pH 9.0 [Patil 2000]
Crystal structure in Burkholderia cepacia: vapor equilibration at room temperature from solutions containing potassium phosphate pH 7.5, 1.08-1.2 M reservoir concentrations, initial enzyme concentration 6.7-10.5 mg/ml [Ludwig 1984]
Application in Burkholderia cepacia: analysis (use in flushing and scrubbing oxygen out of instruments such as stopped-flow spectrophotometers) [Patil 2000]

Protein in Rhizobium leguminosarum: studied in [Chen 1984]
Substrates and products in Rhizobium leguminosarum: 3,4-dihydroxybenzoate + O2 -> 3-carboxy-cis,cis-muconate (specific for protocatechuate) [Chen 1984]
Metals and ions in Rhizobium leguminosarum: Fe (1.3-1.5 g-atom Fe3+ per mol of enzyme) [Chen 1984]
Inhibitors (-) in Rhizobium leguminosarum: 1,10-phenanthroline (0.005 mM, approx. 50% inhibition after 30 min, complete inhibition after 60 min, complete restoration of inactivated enzyme by addition of excess ferric EDTA complex) [Chen 1984]; Al3+ (EDTA salt, 0.01 mM, complete inhibition) [Chen 1984]; Ni2+ (EDTA salt, 0.01 mM, 72% inhibition) [Chen 1984]
KM in Rhizobium leguminosarum: 0.0175 mM for protocatechuate [Chen 1984]
Subunits in Rhizobium leguminosarum: octamer (alpha,beta, 4 * 29000 + 4 * 26500, SDS-PAGE) [Chen 1984]
Molecular weight in Rhizobium leguminosarum: 26500 Da (alpha,beta, 4 * 29000 + 4 * 26500, SDS-PAGE) [Chen 1984]; 29000 Da (alpha,beta, 4 * 29000 + 4 * 26500, SDS-PAGE) [Chen 1984]; 220000 Da (gel filtration) [Chen 1984]
pH optimum in Rhizobium leguminosarum: 9.2 [Chen 1984]
Purification in Rhizobium leguminosarum: ammonium sulfate, Sephacryl S 300, DEAE-Sephadex A50 [Chen 1984]

Protein in Leifsonia sp.: studied in [Da Silva 2013]
Natural substrates and products in Leifsonia sp.: 3,4-dihydroxybenzoate + O2 -> 3-carboxy-cis,cis-muconate [Da Silva 2013]
Metals and ions in Leifsonia sp.: Cu2+ (increases enzyme activity for both cell-free and immobilized extracts by 8% and 44%, respectively) [Da Silva 2013]; Fe3+ (increases enzyme activity for both cell-free and immobilized extracts by 16% and 99%, respectively) [Da Silva 2013]
Source tissue in Leifsonia sp.: culture condition:phenanthrene-grown cell [Da Silva 2013]
Variants in Leifsonia sp.: immobilization of the enzyme, the immobilized extract exhibited higher enzyme activity than the cell-free extract in the presence of trace elements and cations [Da Silva 2013]
pH optimum in Leifsonia sp.: 7.5 (assay at) [Da Silva 2013]
pH range in Leifsonia sp.: 4-9 (activity range, profile overview) [Da Silva 2013]; 6.5-8 (80% of maximal activity within this range) [Da Silva 2013]
Temperature optimum in Leifsonia sp.: 35 °C (optimum for the cell-free enzyme extract) [Da Silva 2013]; 55 °C (optimum for the immobilized enzyme extract) [Da Silva 2013]
Cloning in Leifsonia sp.: phylogenetic tree [Da Silva 2013]
Names used in Leifsonia sp.: P3,4O enzyme [Da Silva 2013]

Protein in Aspergillus niger: studied in [Semana 2019]
Natural substrates and products in Aspergillus niger: 3,4-dihydroxybenzoate + O2 -> 3-carboxy-cis,cis-muconate [Semana 2019]
Metals and ions in Aspergillus niger: Fe3+ (Fe(III)-containing enzyme, 0.8 mol of iron per subunit) [Semana 2019]
KM in Aspergillus niger: 36.3 mM for 3,4-dihydroxybenzoate (pH 7.4, 22°C) [Semana 2019]
kcat in Aspergillus niger: 3.9 s-1 for 3,4-dihydroxybenzoate (pH 7.4, 22°C) [Semana 2019]
kcat/KM in Aspergillus niger: 0.11 mM-1 s-1 for 3,4-dihydroxybenzoate (pH 7.4, 22°C) [Semana 2019]
Specific activity in Aspergillus niger: 4.7 µmol/min/mg (pH 7.4, 22°C) [Semana 2019]
Function in Aspergillus niger: evolution (phylogenetically distantly related to heterodimeric bacterial protocatechuate 3,4-dioxygenases) [Semana 2019]
Subunits in Aspergillus niger: homodimer (2 * 35000, SDS-PAGE) [Semana 2019]
Molecular weight in Aspergillus niger: 63230 Da (analytical ultracentrifugation) [Semana 2019]
Cloning in Aspergillus niger: expressed in Escherichia coli [Semana 2019]

Protein in Buttiauxella sp. S19-1: studied in [Xu 2021]
Natural substrates and products in Buttiauxella sp. S19-1: 3,4-dihydroxybenzoate + O2 -> 3-carboxy-cis,cis-muconate [Xu 2021]
KM in Buttiauxella sp. S19-1: 0.1009 mM for 3,4-dihydroxybenzoate (pH 7.2, 35°C) [Xu 2021]
kcat in Buttiauxella sp. S19-1: 0.13 s-1 for 3,4-dihydroxybenzoate (pH 7.2, 35°C) [Xu 2021]
Specific activity in Buttiauxella sp. S19-1: 2.46 µmol/min/mg (pH 7.2, 35°C, recombinant protein) [Xu 2021]
Function in Buttiauxella sp. S19-1: malfunction (a knockout of the BuP34O gene to generate S-M1 mutant strain causes a marked reduction in 2,4,6-trinitrotoluene (TNT) degradation efficiency compared to the S19-1 strain) [Xu 2021]; physiological function (key enzyme in the 2-ketoadipate pathway. The involvement of the enzyme in bacterial degradation of 2,4,6-trinitrotoluene (TNT) and its metabolites) [Xu 2021]
Expression in Buttiauxella sp. S19-1: up-regulated (upregulated during 2,4,6-trinitrotoluene (TNT) degradation) [Xu 2021]
Cloning in Buttiauxella sp. S19-1: expression in Escherichia coli BL21 (DE3) [Xu 2021]
Application in Buttiauxella sp. S19-1: environmental protection (the enzyme could play a significant role in 2,4,6-trinitrotoluene (TNT) degradation) [Xu 2021]
Names used in Buttiauxella sp. S19-1: P34O [Xu 2021]

Protein in Pseudomonas sp.: studied in [Gibson 1971, May 1983]
Substrates and products in Pseudomonas sp.: 3,4-dihydroxybenzoate + O2 -> 3-carboxy-cis,cis-muconate [Gibson 1971, May 1983]
Inhibitors (-) in Pseudomonas sp.: Tiron [Gibson 1971]; 2-Hydroxyisonicotinic acid N-oxide [May 1983]; 2-Hydroxypyridine N-oxide [May 1983]; isonicotinic acid N-oxide [May 1983]
Ki in Pseudomonas sp.: 0.0068 mM for 2-Hydroxyisonicotinic acid N-oxide (apparent Ki, irreversible binding) [May 1983]; 1.3 mM for isonicotinic acid N-oxide [May 1983]; 3.9 mM for 2-Hydroxypyridine N-oxide (apparent Ki, inhibition is not freely reversible) [May 1983]
Stability in Pseudomonas sp.: inactivated by reducing agents [Gibson 1971]

Protein in Neurospora crassa: enzyme is induced in cells grown on protocatechuic acid or analogues [Gross 1954]
Substrates and products in Neurospora crassa: 3,4-dihydroxybenzoate + O2 => 3-carboxy-cis,cis-muconate (methylene blue cannot replace O2 as electron acceptor) [Gross 1954]
Inhibitors (-) in Neurospora crassa: 2,4-dihydroxybenzoic acid (competitive inhibition) [Gross 1954]; 3,4-dihydroxybenzoate [Gross 1954]; not inhibited by arsenate, iodoacetate, semicarbazide, N-phenylmaleimide, fluoride or cyanide [Gross 1954]
Thermal stability in Neurospora crassa: 5 °C (stable for long periods) [Gross 1954]; 50 °C (3 min, inactivation) [Gross 1954]
Stability in Neurospora crassa: lyophilization, stable [Gross 1954]; UV irradiation: 38000 ergs per m2, inactivates [Gross 1954]
Storage in Neurospora crassa: 5°C, long periods, no loss in activity [Gross 1954]

Protein in Pleurotus ostreatus: wood-degrading fungus [Wojtas-Wasilewska 1988]
Substrates and products in Pleurotus ostreatus: 3,4-dihydroxybenzoate + O2 -> 3-carboxy-cis,cis-muconate [Wojtas-Wasilewska 1988]
Specific activity in Pleurotus ostreatus: 0.34 µmol/min/mg (soluble enzyme) [Wojtas-Wasilewska 1988]; 0.39 µmol/min/mg (enzyme immobilized on glass-beads) [Wojtas-Wasilewska 1988]
pH optimum in Pleurotus ostreatus: 7.5 (immobilized enzyme) [Wojtas-Wasilewska 1988]; 8 (free enzyme) [Wojtas-Wasilewska 1988]
Temperature optimum in Pleurotus ostreatus: 37 °C (free enzyme, 9% activity at 60°C, no activity at 80°C) [Wojtas-Wasilewska 1988]; 45 °C (immobilized enzyme) [Wojtas-Wasilewska 1988]
Temperature range in Pleurotus ostreatus: 45-80 °C (immobilized enzyme: 78% activity at 60°C, 75% activity at 80°C) [Wojtas-Wasilewska 1988]
Stability in Pleurotus ostreatus: enzyme immobilized on porous glass beads is stable over wide ranges of pH and temperature [Wojtas-Wasilewska 1988]

Protein in Pseudomonas fluorescens: studied in [Stanier 1954]
Substrates and products in Pseudomonas fluorescens: 3,4-dihydroxybenzoate + O2 => 3-carboxy-cis,cis-muconate (no other substrate found) [Stanier 1954]
Inhibitors (-) in Pseudomonas fluorescens: iodoacetate (5 mM, 20% inhibition) [Stanier 1954]; KF (50 mM, 34% inhibition) [Stanier 1954]; p-chloromercuribenzoate (0.05 mM, 47% inhibition) [Stanier 1954]
Specific activity in Pseudomonas fluorescens: 33.45 µmol/min/mg [Stanier 1954]
pH range in Pseudomonas fluorescens: activity increases steadily up to pH 9.0, above pH 9.0 the enzyme begins to undergo spontaneous oxidation [Stanier 1954]
Storage in Pseudomonas fluorescens: 0-3°C, several weeks, no loss in activity [Stanier 1954]
Purification in Pseudomonas fluorescens: partial [Stanier 1954]

Protein in Corynebacterium glutamicum: cells cultivated with protocatechuate, p-cresol, vanillate and 4-hydroybenzoate as sole carbon and energy surce for growth, exhibite protocatechuate 3,4-dioxygenase activities [Shen 2005]; studied in [Zhao 2010]
Natural substrates and products in Corynebacterium glutamicum: 3,4-dihydroxybenzoate + O2 -> 3-carboxy-cis,cis-muconate [Zhao 2010]
Function in Corynebacterium glutamicum: metabolism (PCA 3,4-dioxygenase is essential for vanillate, 4-hydroxybenzoate, and protocatechuate assimilation) [Zhao 2010]
Expression in Corynebacterium glutamicum: up-regulated (protocatechuate induces PcaHG activity and PcaO regulates the key step in aromatic cleavage during PCA degradation at the pcaHG transcriptional level) [Zhao 2010]
Cloning in Corynebacterium glutamicum: expressed in Escherichia coli, the genetic locus ncg12314-ncg12315 of the Corynebacterium glutamicum encodes a putative protocatechuate 3,4-dioxygenase [Shen 2005]
Names used in Corynebacterium glutamicum: the genetic locus ncg12314-ncg12315 encodes a putative protocatechuate 3,4-dioxygenase [Shen 2005]; PCA 3,4-dioxygenase [Zhao 2010]; PcaHG [Zhao 2010]

Protein in Sagittula stellata: enzyme activity is induced by growth on p-hydroxybenzoate [Buchan 2000]
Substrates and products in Sagittula stellata: 3,4-dihydroxybenzoate + O2 -> 3-carboxy-cis,cis-muconate [Buchan 2000]
Specific activity in Sagittula stellata: 0.113 µmol/min/mg (activity in E. coli cell extracts expressing the recombinant enzyme) [Buchan 2000]; 0.46 µmol/min/mg (enzyme activity in cell extracts) [Buchan 2000]
Subunits in Sagittula stellata: x * 21900 + x * 26700, deduced from nucleotide sequences of putative alpha and beta subunits [Buchan 2000]
Molecular weight in Sagittula stellata: 21900 Da (x * 21900 + x * 26700, deduced from nucleotide sequences of putative alpha and beta subunits) [Buchan 2000]; 26700 Da (x * 21900 + x * 26700, deduced from nucleotide sequences of putative alpha and beta subunits) [Buchan 2000]
Cloning in Sagittula stellata: expression in Escherichia coli [Buchan 2000]

Protein in Acinetobacter baylyi: studied in [Gore 2006, Zimmermann 2009]
Substrates and products in Acinetobacter baylyi: 3,4-dihydroxybenzoate + O2 -> 3-carboxy-cis,cis-muconate [Zimmermann 2009]
Function in Acinetobacter baylyi: metabolism (protocatechuate 3,4-dioxygenase is the key enzyme of protocatechuate breakdown) [Zimmermann 2009]
Expression in Acinetobacter baylyi: down-regulated (Crc induces carbon catabolite repression of protocatechuate 3,4-dioxygenase. Crc is not involved in carbon catabolite repression of the protocatechuate 3,4-dioxygenase operon (pca-qui) at the transcriptional level. Addition of acetate and succinate to medium containing a carbon source leads to repression of protocatechuate 3,4-dioxygenase by 95%, whereas other organic acids, like pyruvate, do not have a repressing effect) [Zimmermann 2009]
Variants in Acinetobacter baylyi: mutants are constructed so that their pcaG genes contained variations in repeat sequence capable of producing a selectable phenotype following a specific deletion. Deletion frequencies of the various mutations is determined and compared with repair frequencies of three different single-base mutations. [Gore 2006]
Names used in Acinetobacter baylyi: Experiments with mutants where the pcaG genes contain variations in repeat sequences capable of producing a selectable phenotype following a specific deletion give following results: As a lower limit a sequence repition of 8 bp or greater in length is required for deletion frequencies to rise significantly above 1.5 x 10-8. Deletions occurr with a frequency of 7.2 x 10-8 in strains containing repetitions of 12 bp in length separated by 30 bp [Gore 2006]; PcaG [Zimmermann 2009]; PcaH [Zimmermann 2009]

Protein in Acinetobacter lwoffii: enzyme is induced by growth on p-hydroxybenzoate [Kahng 2002]
Substrates and products in Acinetobacter lwoffii: 3,4-dihydroxybenzoate + O2 -> 3-carboxy-cis,cis-muconate [Kahng 2002]
Specific activity in Acinetobacter lwoffii: 5.23 µmol/min/mg [Kahng 2002]
Subunits in Acinetobacter lwoffii: x * 26000 + x * 22000, 2D-PAGE [Kahng 2002]
Molecular weight in Acinetobacter lwoffii: 22000 Da (x * 26000 + x * 22000, 2D-PAGE) [Kahng 2002]; 26000 Da (x * 26000 + x * 22000, 2D-PAGE) [Kahng 2002]
Purification in Acinetobacter lwoffii: ammonium sulfate, Q-Sepharose, partial purification [Kahng 2002]

Protein in Roseovarius nubinhibens ISM: studied in [Buchan 2004]
Natural substrates and products in Roseovarius nubinhibens ISM: protocatechuate + O2 -> beta-carboxy-cis-cis-muconate [Buchan 2004]
pH optimum in Roseovarius nubinhibens ISM: 7.5 (assay at) [Buchan 2004]
Cloning in Roseovarius nubinhibens ISM: expressed in Escherichia coli [Buchan 2004]
Names used in Roseovarius nubinhibens ISM: P3,4DO [Buchan 2004]; PcaHG [Buchan 2004]; protocatechuate 3,4-dioxygenase [Buchan 2004]

Protein in Pseudomonas aeruginosa B-10: nduced in cells grown on 4-hydroxybenzoate [Fujisawa 1968]
Substrates and products in Pseudomonas aeruginosa B-10: 3,4-dihydroxybenzoate + O2 -> 3-carboxy-cis,cis-muconate (very low activity with: 3,4-dihydroxyphenylacetic acid) [Fujisawa 1968]; 3,4-dihydroxybenzoate + O2 -> 3-carboxy-cis,cis-muconate (very low activity with 3,4-dihydroxymandelic acid) [Fujisawa 1968]; 3,4-dihydroxybenzoate + O2 -> 3-carboxy-cis,cis-muconate (very low activity with 4'-methylcatechol) [Fujisawa 1968]; catechol + O2 -> muconate (at 0.4% the rate of protocatechuic acid oxidation) [Fujisawa 1968]; pyrogallol + O2 -> ? (at 0.4% the rate of protocatechuic acid oxidation) [Fujisawa 1968]

Protein in Agrobacterium tumefaciens S2: protocatechuate 3,4-dioxygenase I and II [Hammer 1996]
Substrates and products in Agrobacterium tumefaciens S2: 3,4-dihydroxybenzoate + O2 -> 3-carboxy-cis,cis-muconate [Hammer 1996]; 3-methylcatechol + O2 -> 2-methylmuconate [Hammer 1996]; 4-methylcatechol + O2 -> 3-methyl-cis,cis-muconate (at very low rates) [Hammer 1996]; 4-sulfocatechol + O2 -> 3-sulfomuconate (catalyzed by protocatechuate 3,4-dioxygenase type II only) [Hammer 1996]; catechol + O2 -> muconate [Hammer 1996]

Protein in Hydrogenophaga palleronii S1: protocatechuate 3,4-dioxygenase II [Hammer 1996]
Substrates and products in Hydrogenophaga palleronii S1: 3,4-dihydroxybenzoate + O2 -> 3-carboxy-cis,cis-muconate [Hammer 1996]; 3,4-dihydroxymandelic acid + O2 -> ? (protocatechuate 3,4-dioxygenase II) [Hammer 1996]; 3-methylcatechol + O2 -> 2-methylmuconate [Hammer 1996]; 4-methylcatechol + O2 -> 3-methyl-cis,cis-muconate (at very low rates) [Hammer 1996]; catechol + O2 -> muconate [Hammer 1996]

Protein in Pseudomonas oleovorans KF707: studied in [Sim 2013]
Natural substrates and products in Pseudomonas oleovorans KF707: 3,4-dihydroxybenzoate + O2 -> 3-carboxy-cis,cis-muconate [Sim 2013]; the enzyme is active on a wide range of phenyl compounds, in contrast to the high specificity of similar enzymes from other sources [Sim 2013]
Substrates and products in Pseudomonas oleovorans KF707: caffeic acid + O2 -> ? [Sim 2013]; catechol + O2 -> cis,cis-muconate (reaction of EC 1.13.11.1) [Sim 2013]; pyrogallol + O2 -> ? [Sim 2013]

Protein in Roseobacter sp.: isolates GAI-16, S25com04 and IC4, enzyme activity is induced by growth on p-hydroxybenzoate [Buchan 2000]
Substrates and products in Roseobacter sp.: 3,4-dihydroxybenzoate + O2 -> 3-carboxy-cis,cis-muconate [Buchan 2000]
Specific activity in Roseobacter sp.: 0.31 µmol/min/mg (Rosebacter isolate GAI-16, enzyme activity in cell extracts) [Buchan 2000]; 0.73 µmol/min/mg (Rosebacter isolate S25com04, enzyme activity in cell extracts) [Buchan 2000]; 0.88 µmol/min/mg (Rosebacter isolate IC4, enzyme activity in cell extracts) [Buchan 2000]

Protein in Ruegeria pomeroyi / Sagittula stellata E-37: studied in [Buchan 2004]
Natural substrates and products in Ruegeria pomeroyi / Sagittula stellata E-37: protocatechuate + O2 -> beta-carboxy-cis-cis-muconate [Buchan 2004]
Names used in Ruegeria pomeroyi / Sagittula stellata E-37: P3,4DO [Buchan 2004]; PcaHG [Buchan 2004]; protocatechuate 3,4-dioxygenase [Buchan 2004]

Protein in Sulfitobacter sp.: and strains Y3F, Y4I [Buchan 2004]
Natural substrates and products in Sulfitobacter sp.: protocatechuate + O2 -> beta-carboxy-cis-cis-muconate [Buchan 2004]
Names used in Sulfitobacter sp.: P3,4DO [Buchan 2004]; PcaHG [Buchan 2004]; protocatechuate 3,4-dioxygenase [Buchan 2004]

Protein in Bacillus sp. (in: Bacteria): studied in [Mulla 2016]
Substrates and products in Bacillus sp. (in: Bacteria): 3,4-dihydroxybenzoate + O2 -> 3-carboxy-cis,cis-muconate [Mulla 2016]
Function in Bacillus sp. (in: Bacteria): metabolism (the enzyme is involved in the degradation of the environmental pollutant 3-chlorobenzoate) [Mulla 2016]

Protein in Pseudomonas fluorescens A.3.12.: studied in [Stanier 1954]
Substrates and products in Pseudomonas fluorescens A.3.12.: 3,4-dihydroxybenzoate + O2 => 3-carboxy-cis,cis-muconate (no other substrate found) [Stanier 1954]

Protein in Acinetobacter calcoaceticus 80-1: derivative of ATCC 14987 [Hou 1976]
Substrates and products in Acinetobacter calcoaceticus 80-1: 3,4-dihydroxybenzoate + O2 -> 3-carboxy-cis,cis-muconate [Hou 1976]

Protein in Acinetobacter sp. ADP1: studied in [D'Argenio 1999]
Substrates and products in Acinetobacter sp. ADP1: 3,4-dihydroxybenzoate + O2 -> 3-carboxy-cis,cis-muconate [D'Argenio 1999]

Protein in Acinetobacter lwoffii K24: enzyme is induced by growth on p-hydroxybenzoate [Kahng 2002]
Substrates and products in Acinetobacter lwoffii K24: 3,4-dihydroxybenzoate + O2 -> 3-carboxy-cis,cis-muconate [Kahng 2002]

Protein in Chromohalobacter sp. HS-2: pcaH (A8I4B3), pcaG (A8I4B7) (pcaH (A8I4B3): protocatechuate 3,4-dioxygenase beta subunit; pcaG (A8I4B7): protocatechuate 3,4-dioxygenase alpha subunit) [Kim 2008]
Natural substrates and products in Chromohalobacter sp. HS-2: benzoate induces expression of protocatechuate 3,4-dioxygenase [Kim 2008]

Protein in Acinetobacter baylyi Crc: studied in [Zimmermann 2009]
Substrates and products in Acinetobacter baylyi Crc: 3,4-dihydroxybenzoate + O2 -> 3-carboxy-cis,cis-muconate [Zimmermann 2009]

Protein in Bacillus sp. (in: Bacteria) OS13: studied in [Mulla 2016]
Substrates and products in Bacillus sp. (in: Bacteria) OS13: 3,4-dihydroxybenzoate + O2 -> 3-carboxy-cis,cis-muconate [Mulla 2016]

Protein in no activity in Pseudomonas fluorescens: studied in [Frazee 1998]

Protein in Pseudomonas mendocina: Pseudomonas mendocina P2d, an array of colors are formed when Pseudomonas mendocia P2d cells grow in sodium or tyrosine, which is ascribed to the presence of multiple enzyms: catechol-1,2-doxygenase, catechol-2,3-dioxygenase, protocatechuate-3,4-dioxygenase, and tyrosinase [Parulekar 2005]

Reaction and mechanism in unnamed organism: 3,4-dihydroxybenzoate + O2 = 3-carboxy-cis,cis-muconate (examining a distorted trigonal-bipyramidal geometry observed for the non-heme iron center in protocatechuate 3,4-dioxygenase by utilizing a sterically hindered iron salen complex gives following results: the extent of a structural change of the iron center from a preferred square-pyramidal to a distorted trigonal-bipyramidal geometry varies with the external ligand that is bound in the order Cl <Pseudomonas putida) [Kurahashi 2006]

References:
[Gibson 1971] Gibson, D.T. Assay of enzymes of aromatic metabolism (1971), Methods Enzymol., 6A, 463-478.
[Stanier 1954] Stanier, R.Y.; Ingraham, J.L. Protocatechuic acid oxidase (1954), J. Biol. Chem., 210, 799-808.
[Gross 1954] Gross, S.R.; Gafford, R.D.; Tatum, E.L. The metabolism of protocatechuic acid by Neurospora (1954), J. Biol. Chem., 219, 781-796.
[Fujisawa 1968] Fujisawa, H.; Hayaishi, O. Protocatechuate 3,4-dioxygenase. I. Crystallization and characterization (1968), J. Biol. Chem., 243, 2673-2681.
[Ludwig 1984] Ludwig, M.L.; Weber, L.D.; Ballou, D.P. Characterization of crystals of protocatechuate 3,4-dioxygenase from Pseudomonas cepacia (1984), J. Biol. Chem., 259, 14840-14842.
[May 1983] May, S.W.; Mueller, P.W.; Oldham, C.D.; Williamson, C.K.; Sowell, A.L. Protocatechuate 3,4-dioxygenase: comparative study of inhibition and active-site interactions of pyridine N-oxides (1983), Biochemistry, 22, 5331-5340.
[Walsh 1983] Walsh, T.A.; Ballou, D.P. Halogenated protocatechuates as substrates for protocatechuate dioxygenase from Pseudomonas cepacia (1983), J. Biol. Chem., 258, 14413-14421.
[Wojtas-Wasilewska 1988] Wojtas-Wasilewska, M.; Luterek, J.; Rogalski, J. Immobilization of protocatechuate 3,4-dioxygenase from Pleurotus ostreatus on activated porous glass beads (1988), Phytochemistry, 27, 2731-2733.
[Chen 1984] Chen, Y.P.; Dilworth, M.J.; Glenn, A.R. Aromatic metabolism in Rhizobium trifolii: protocatechuate 3,4-dioxygenase (1984), Arch. Microbiol., 138, 187-190.
[Hou 1976] Hou, C.T.; Lillard, M.O.; Schwartz, R.D. Protocatechuate 3, 4-dioxygenase from Acinetobacter calcoaceticus (1976), Biochemistry, 15, 582-588.
[Hammer 1996] Hammer, A.; Stolz, A.; Knackmuss, H.J. Purification and characterization of a novel type of protocatechuate 3,4-dioxygenase with the ability to oxidize 4-sulfocatechol (1996), Arch. Microbiol., 166, 92-100.
[Frazee 1998] Frazee, R.W.; Orville, A.M.; Dolbeare, K.B.; Yu, H.; Ohlendorf, D.H.; Lipscomb, J.D. The axial tyrosinate Fe3+ ligand in protocatechuate 3,4-dioxygenase influences substrate binding and product release: evidence for new reaction cycle intermediates (1998), Biochemistry, 37, 2131-2144.
[D'Argenio 1999] D'Argenio, D.A.; Vetting, M.W.; Ohlendorf, D.H.; Ornston, L.N. Substitution, insertion, deletion, suppression, and altered substrate specificity in functional protocatechuate 3,4-dioxygenases (1999), J. Bacteriol., 181, 6478-6487.
[Buchan 2000] Buchan, A.; Collier, L.S.; Neidle, E.L.; Moran, M.A. Key aromatic-ring-cleaving enzyme, protocatechuate 3,4-dioxygenase, in the ecologically important marine Roseobacter lineage (2000), Appl. Environ. Microbiol., 66, 4662-4672.
[Patil 2000] Patil, P.V.; Ballou, D.P. The use of protocatechuate dioxygenase for maintaining anaerobic conditions in biochemical experiments (2000), Anal. Biochem., 286, 187-192.
[Kahng 2002] Kahng, H.Y.; Cho, K.; Song, S.Y.; Kim, S.J.; Leem, S.H.; Kim, S.I. Enhanced detection and characterization of protocatechuate 3,4-dioxygenase in Acinetobacter lwoffii K24 by proteomics using a column separation (2002), Biochem. Biophys. Res. Commun., 295, 903-909.
[Gore 2006] Gore, J.M.; Ran, F.A.; Ornston, L.N. Deletion mutations caused by DNA strand slippage in Acinetobacter baylyi (2006), Appl. Environ. Microbiol., 72, 5239-5245.
[Parulekar 2005] Parulekar, C.; Bhosle, S.; Mavinkurve, S. Multiple pathways for the biodegradation of aromatic compounds in Pseudomonas mendocina P2d (2005), Asian J. Microbiol. Biotechnol. Environ. Sci., 7, 85-89.
[Kurahashi 2006] Kurahashi, T.; Oda, K.; Sugimoto, M.; Ogura, T.; Fujii, H. Trigonal-bipyramidal geometry induced by an external water ligand in a sterically hindered Iron salen complex, related to the active site of protocatechuate 3,4-dioxygenase (2006), Inorg. Chem., 45, 7709-7721.
[Shen 2005] Shen, X.; Liu, S. Key enzymes of the protocatechuate branch of the beta-ketoadipate pathway for aromatic degradation in Corynebacterium glutamicum (2005), Sci. China C Life Sci., 48, 241-249.
[Kim 2008] Kim, D.; Kim, S.W.; Choi, K.Y.; Lee, J.S.; Kim, E. Molecular cloning and functional characterization of the genes encoding benzoate and p-hydroxybenzoate degradation by the halophilic Chromohalobacter sp. strain HS-2 (2008), FEMS Microbiol. Lett., 280, 235-241.
[Buchan 2004] Buchan, A.; Neidle, E.L.; Moran, M.A. Diverse organization of genes of the beta-ketoadipate pathway in members of the marine Roseobacter lineage (2004), Appl. Environ. Microbiol., 70, 1658-1668.
[Guzik 2009] Guzik, U.; Gren, I.; Wojcieszynska, D.; Labuzek, S. Isolation and characterization of a novel strain of stenotrophomonas maltophilia possessing various dioxygenases for monocyclic hydrocarbon degradation (2009), Braz. J. Microbiol., 40, 285-291.
[Zimmermann 2009] Zimmermann, T.; Sorg, T.; Siehler, S.Y.; Gerischer, U. Role of Acinetobacter baylyi Crc in catabolite repression of enzymes for aromatic compound catabolism (2009), J. Bacteriol., 191, 2834-2842.
[Zhao 2010] Zhao, K.X.; Huang, Y.; Chen, X.; Wang, N.X.; Liu, S.J. PcaO positively regulates pcaHG of the beta-ketoadipate pathway in Corynebacterium glutamicum (2010), J. Bacteriol., 192, 1565-1572.
[Sim 2013] Sim, H.; Jung, M.; Cho, Y. Purification and characterization of protocatechuate 3,4-dioxygenase from Pseudomonas pseudoalcaligenes KF707 (2013), J. Korean Soc. Appl. Biol. Chem., 56, 401-408.
[Da Silva 2013] Da Silva, A.; Jacques, R.; Andreazza, R.; Bento, F.; Camargo, F. The effects of trace elements, cations, and environmental conditions on protocatechuate 3,4-dioxygenase activity (2013), Sci. Agric. (Piracicaba, Braz.), 70, 68-73.
[Guzik 2013] Guzik, U.; Hupert-Kocurek, K.; Sa?ek, K.; Wojcieszynska, D. Influence of metal ions on bioremediation activity of protocatechuate 3,4-dioxygenase from Stenotrophomonas maltophilia KB2 (2013), World J. Microbiol. Biotechnol., 29, 267-273.
[Guzik 2014a] Guzik, U.; Hupert-Kocurek, K.; Krysiak, M.; Wojcieszynska, D. Degradation potential of protocatechuate 3,4-dioxygenase from crude extract of Stenotrophomonas maltophilia strain KB2 immobilized in calcium alginate hydrogels and on glyoxyl agarose (2014), BioMed Res. Int., 2014, 138768 .
[Sainsbury 2015] Sainsbury, P.D.; Mineyeva, Y.; Mycroft, Z.; Bugg, T.D. Chemical intervention in bacterial lignin degradation pathways development of selective inhibitors for intradiol and extradiol catechol dioxygenases (2015), Bioorg. Chem., 60, 102-109 .
[Mulla 2016] Mulla, S.; Bangeppagari, M.; Mahadevan, G.; Eqani, S.; Sajjan, D.; Tallur, P.; Megadi, V.; Ninnekar, H. Biodegradation of 3-chlorobenzoate and 3-hydroxybenzoate by polyurethane foam immobilized cells of Bacillus sp. OS13 (2016), J. Environ. Chem. Eng., 4, 1423-1431 .
[Guzik 2014b] Guzik, U.; Hupert-Kocurek, K.; Sitnik, M.; Wojcieszylska, D. Protocatechuate 3,4-dioxygenase a wide substrate specificity enzyme isolated from Stenotrophomonas maltophilia KB2 as a useful tool in aromatic acid biodegradation (2014), J. Mol. Microbiol. Biotechnol., 24, 150-160 .
[Semana 2019] Semana, P.; Powlowski, J. Four aromatic intradiol ring cleavage dioxygenases from Aspergillus niger (2019), Appl. Environ. Microbiol., 85, e01786-19 .
[Xu 2021] Xu, M.; Liu, D.; Sun, P.; Li, Y.; Wu, M.; Liu, W.; Maser, E.; Xiong, G.; Guo, L. Degradation of 2,4,6-trinitrotoluene (TNT) involvement of protocatechuate 3,4-dioxygenase (P34O) in Buttiauxella sp. S19-1 (2021), Toxics, 9, 231 .